Reaction: water (CHEBI:15377) + N-carbamoyl-D-alpha-amino acid anion (CHEBI:85602) + 2 hydron (CHEBI:15378) => ammonium (CHEBI:28938) + carbon dioxide (CHEBI:16526) + D-alpha-amino acid zwitterion (CHEBI:59871)

Catalytic residues:
- Glu47 (Glu47 in PDB 1fo6 chain A, CATH 3.60.110.10): proton acceptor, proton donor
- Asn110 (Asn110 in PDB 1fo6 chain A, CATH 3.60.110.10): electrostatic stabiliser
- Lys127 (Lys127 in PDB 1fo6 chain A, CATH 3.60.110.10): electrostatic stabiliser
- Glu146 (Glu146 in PDB 1fo6 chain A, CATH 3.60.110.10): electrostatic stabiliser
- Cys172 (Cys172 in PDB 1fo6 chain A, CATH 3.60.110.10): nucleofuge, nucleophile, proton acceptor, proton donor
- Asn197 (Asn197 in PDB 1fo6 chain A, CATH 3.60.110.10): electrostatic stabiliser

Mechanism proposal 1 (rating 3 of 3): N-carbomyl-D-amino-acid amidohydrolase catalyses the hydrolysis of N-carbamoyl-D-amino acids to the corresponding D-amino acids with the release of carbon dioxide and ammonia. The catalytic mechanism of N-carbomyl-D-amino-acid amidohydrolase begins with an acylation reaction. The sulphur atom of Cys 172 makes a nucleophilic attack on the C atom of the substrate carbonyl group, with Glu 47 acting as a general base in removing the proton from the sulphur atom. Lys 127 can then stabilise the tetrahedral transition state, and cleavage of the C-N bond occurs by the action of Glu 47 as a general acid catalyst to release ammonia. Deacylation of the acyl-enzyme intermediate occurs by Glu 47 acting as a general base to activate a water molecule for nucleophilic attack of the carbonyl carbon. The transition state is again stabilised by Lys 127 and Glu 47 again donates a proton, this time to Cys 172, which releases an acid component that decomposes further to release carbon dioxide leaving the D-amino acid product.
Step 1. Glu47 deprotonates Cys172 which activates it nucleophilically attack the carbon of the carbonyl group.
Step 2. The oxyanion initiates an elimination which results in the cleavage of the amino group which is protonated by Glu47 to produce ammonia.
Step 3. Glu47 deprotonates a water molecule which activates it to nucleophilically attack the carbon of the carbonyl group.
Step 4. The oxyanion once again initiates an elimination which results in the cleavage of the acyl-enzyme and Cys172 is protonated by Glu47 which returns the active site to its native state.
Step 5. The released intermediate further decomposes to release CO2 and the D-amino acid product, which is protonated by the surrounding solvent.
Chemical components: bimolecular nucleophilic addition, enzyme-substrate complex formation, inferred reaction step, native state of enzyme regenerated, overall product formed, enzyme-substrate complex cleavage, rate-determining step, unimolecular elimination by the conjugate base, intermediate collapse, heterolysis, overall reactant used, intermediate formation, proton transfer
References: (PMID:12709423); (PMID:8621596); (PMID:11237598); doi:10.1016/j.cplett.2009.01.086

The enzyme is N-carbamoyl-D-amino-acid hydrolase (EC 3.5.1.77), M-CSA entry 671. Reference protein:  (Q44185) of Agrobacterium radiobacter.
N-carbomyl-D-amino-acid amidohydrolase catalyses the hydrolysis of N-carbamoyl-D-amino acids to the corresponding D-amino acids which are useful intermediates in the preparation of beta-lactam antibiotics. Industrial production of beta-lactam antibiotics is now being developed using this enzyme.
